Pathway: lipoprotein biosynthesis (signal peptide cleavage)
Organism: Leifsonia xyli subsp. xyli (strain CTCB07)

Class: Protein modification

Member: Lipoprotein signal peptidase, gene lspA (Lxx15175), UniProt Q6AE72, EC 3.4.23.36
  Release of signal peptides from bacterial membrane prolipoproteins. Hydrolyzes -Xaa-Yaa-Zaa-|-(S,diacylglyceryl)Cys-, in which Xaa is hydrophobic (preferably Leu), and Yaa (Ala or Ser) and Zaa (Gly or Ala) have small, neutral side chains.
  Location: Cell membrane; Multi-pass membrane protein
  Evidence for the pathway: by sequence model
